Selvarasu2009 - Genome-scale metabolic network of Mus Musculus (iSS724)

This model is described in the article:

Selvarasu S, Karimi IA, Ghim GH, Lee DY.
Mol Biosyst 2010 Jan; 6(1): 152-161

Abstract:

Genome-scale metabolic modeling has been successfully applied to a multitude of microbial systems, thus improving our understanding of their cellular metabolisms. Nevertheless, only a handful of works have been done for describing mammalian cells, particularly mouse, which is one of the important model organisms, providing various opportunities for both biomedical research and biotechnological applications. Presented herein is a genome-scale mouse metabolic model that was systematically reconstructed by improving and expanding the previous generic model based on integrated biochemical and genomic data of Mus musculus. The key features of the updated model include additional information on gene-protein-reaction association, and improved network connectivity through lipid, amino acid, carbohydrate and nucleotide biosynthetic pathways. After examining the model predictability both quantitatively and qualitatively using constraints-based flux analysis, the structural and functional characteristics of the mouse metabolism were investigated by evaluating network statistics/centrality, gene/metabolite essentiality and their correlation. The results revealed that overall mouse metabolic network is topologically dominated by highly connected and bridging metabolites, and functionally by lipid metabolism that most of essential genes and metabolites are from. The current in silico mouse model can be exploited for understanding and characterizing the cellular physiology, identifying potential cell engineering targets for the enhanced production of recombinant proteins and developing diseased state models for drug targeting.

To the extent possible under law, all copyright and related or neighbouring rights to this encoded model have been dedicated to the public domain worldwide. Please refer to CC0 Public Domain Dedication for more information.
Publication: Genome-scale modeling and in silico analysis of mouse cell metabolic network. | Selvarasu S, Karimi IA, Ghim GH, Lee DY | Molecular bioSystems , 1/ 2010 , Volume 6 , pages: 152-161 , PubMed ID: 20024077 | Department of Chemical and Biomolecular Engineering, National University of Singapore, Engineering Drive 4, Singapore. [e-mail removed] | Genome-scale metabolic modeling has been successfully applied to a multitude of microbial systems, thus improving our understanding of their cellular metabolisms. Nevertheless, only a handful of works have been done for describing mammalian cells, particularly mouse, which is one of the important model organisms, providing various opportunities for both biomedical research and biotechnological applications. Presented herein is a genome-scale mouse metabolic model that was systematically reconstructed by improving and expanding the previous generic model based on integrated biochemical and genomic data of Mus musculus. The key features of the updated model include additional information on gene-protein-reaction association, and improved network connectivity through lipid, amino acid, carbohydrate and nucleotide biosynthetic pathways. After examining the model predictability both quantitatively and qualitatively using constraints-based flux analysis, the structural and functional characteristics of the mouse metabolism were investigated by evaluating network statistics/centrality, gene/metabolite essentiality and their correlation. The results revealed that overall mouse metabolic network is topologically dominated by highly connected and bridging metabolites, and functionally by lipid metabolism that most of essential genes and metabolites are from. The current in silico mouse model can be exploited for understanding and characterizing the cellular physiology, identifying potential cell engineering targets for the enhanced production of recombinant proteins and developing diseased state models for drug targeting.

Format: SBML (L3V1)

Annotations: is; BioModels Database MODEL1507180042; hasProperty; Mathematical Modelling Ontology Constraint-based model

This describes Selvarasu2009 - Genome-scale metabolic network of Mus Musculus (iSS724) (BioModels MODEL1507180042).